Complex: Zyg-8/Tac-1 complex
Organism: Caenorhabditis elegans
Complex Portal accession: CPX-374
Also called: Tac-1/Zyg-8 complex

Microtubule stabilizing complex that functions during the early stages of embryonic development to regulate microtubule assembly throughout the cell cycle. Thought to function in a partially redundant manner with the Zyg-9/Tac-1 complex to regulate microtubule assembly and processes during interphase, mitosis and meiosis in one-cell stage embyos.

Gene Ontology: meiotic spindle (GO:0072687); mitotic spindle microtubule (GO:1990498); microtubule-based process (GO:0007017)

Components:
1. tac-1 (Transforming acid coiled-coil-containing protein 1, UniProt G5ECG0)
2. zyg-8 (Serine/threonine-protein kinase zyg-8, UniProt Q95QC4)

Evidence: physical interaction evidence used in manual assertion (ECO:0000353); intact:EBI-2912751
References: PMID 17666432